Schematic mechanism of replication of SARS-CoV-2 into host cell
Antiviral and Immunomodulatory Effects of Phytochemicals from Honey against COVID-19: Potential Mechanisms of Action and Future Directions. Mohammad A. I. Al-Hatamleh, et al. Molecules. 2020 Nov;25(21):0. PMC7672575, Figure 1

The schematic mechanism of replication of SARS-CoV-2 into host cell. Spike (S) protein on the surface of severe acute respiratory syndrome coronavirus-2 (SARS-CoV-2) recognizes the ACE2 receptor on the cellular membrane of host cell. After receptor binding, the virus enters host cell cytosol via cleavage of S protein by transmembrane protease/serine subfamily member 2 (TMPRSS2), followed by fusion of the viral and cellular membranes. The conformational changes at the S1 and S2 subunits facilitate the virus–cell fusion via the endosomal pathway. The viral genome is released into the cytoplasm and translated through the ribosomal frame, shifting to generate replicas polyproteins pp1a and pp1b. Negative-sense RNA intermediates are generated to serve as the templates for the synthesis of positive-sense genomic RNA (gRNA) and sub-genomic RNAs (sgRNAs). The gRNA is packaged by the structural proteins to assemble progeny virions. Shorter sgRNAs encode conserved structural and accessory proteins. Following gRNA and sgRNA synthesis, the viral proteins and genome RNA are inserted into virions and assembled in the ER-Golgi intermediate compartment (ERGIC) and then transported in the vesicle to the plasma membrane before releasing out via exocytosis pathway [,,,,].

Possible Mus musculus genes, matched automatically to the figure's text: Tmprss2, Ace2, mn
